Pathway: isopentenyl diphosphate biosynthesis via DXP pathway
Organism: Pseudoalteromonas atlantica (strain T6c / ATCC BAA-1087)

Class: Isoprenoid biosynthesis

Sub-pathway: isopentenyl diphosphate from 1-deoxy-D-xylulose 5-phosphate
Step 2 of 6: 2-C-methyl-D-erythritol 4-phosphate cytidylyltransferase, gene ispD (Patl_3857), UniProt Q15P31, EC 2.7.7.60
  2-C-methyl-D-erythritol 4-phosphate + CTP + H(+) = 4-CDP-2-C-methyl-D-erythritol + diphosphate [RHEA:13429]
  Function: Catalyzes the formation of 4-diphosphocytidyl-2-C-methyl-D-erythritol from CTP and 2-C-methyl-D-erythritol 4-phosphate (MEP).
  Evidence for the pathway: by sequence model
Step 3 of 6: 4-diphosphocytidyl-2-C-methyl-D-erythritol kinase, gene ispE (Patl_2566), UniProt Q15SQ6, EC 2.7.1.148
  4-CDP-2-C-methyl-D-erythritol + ATP = 4-CDP-2-C-methyl-D-erythritol 2-phosphate + ADP + H(+) [RHEA:18437]
  Function: Catalyzes the phosphorylation of the position 2 hydroxy group of 4-diphosphocytidyl-2C-methyl-D-erythritol.
  Evidence for the pathway: by sequence model
Step 4 of 6: 2-C-methyl-D-erythritol 2,4-cyclodiphosphate synthase, gene ispF (Patl_3858), UniProt Q15P30, EC 4.6.1.12
  4-CDP-2-C-methyl-D-erythritol 2-phosphate = 2-C-methyl-D-erythritol 2,4-cyclic diphosphate + CMP [RHEA:23864]
  Cofactors: a divalent metal cation
  Evidence for the pathway: by sequence model
Step 6 of 6: 4-hydroxy-3-methylbut-2-enyl diphosphate reductase, gene ispH (Patl_3175), UniProt Q15R07, EC 1.17.7.4
  isopentenyl diphosphate + 2 oxidized [2Fe-2S]-[ferredoxin] + H2O = (2E)-4-hydroxy-3-methylbut-2-enyl diphosphate + 2 reduced [2Fe-2S]-[ferredoxin] + 2 H(+) [RHEA:24488]
  dimethylallyl diphosphate + 2 oxidized [2Fe-2S]-[ferredoxin] + H2O = (2E)-4-hydroxy-3-methylbut-2-enyl diphosphate + 2 reduced [2Fe-2S]-[ferredoxin] + 2 H(+) [RHEA:24825]
  Cofactors: [4Fe-4S] cluster
  Function: Catalyzes the conversion of 1-hydroxy-2-methyl-2-(E)-butenyl 4-diphosphate (HMBPP) into a mixture of isopentenyl diphosphate (IPP) and dimethylallyl diphosphate (DMAPP). Acts in the terminal step of the DOXP/MEP pathway for isoprenoid precursor biosynthesis.
  Evidence for the pathway: by sequence model
